R-3-hydroxylignoceroyl-ACPs (cpd28028) in ModelSEED biochemistry

formula C38H72N3O10PR2S, charge 0; SMILES *[NH2+][C@@H](COP(=O)([O-])OCC(C)(C)[C@@H](O)C(=O)NCCC(=O)NCCSC(=O)C[C@H](O)CCCCCCCCCCCCCCCCCCCCC)C(*)=O

Synonyms: a (3R)-3-hydroxylignoceroyl-[acp]; a (3R)-3-hydroxytetracosanoyl-[acp]; a (R)-3-hydroxylignoceroyl-[acp]

MetaCyc R-3-hydroxylignoceroyl-ACPs

Formed in:
- NADPH + H+ + 3-oxo-lignoceroyl-ACPs <=> NADP + R-3-hydroxylignoceroyl-ACPs (rxn26671, EC 2.3.1.-)
Consumed in:
- R-3-hydroxylignoceroyl-ACPs <=> H2O + a trans-tetracos-2-enoyl-[acp] (rxn26673, EC 2.3.1.-)